Drug group: Lobeline
KEGG drug group DG01287

Class
  Neuropsychiatric agent
  DG01571  Nicotinic cholinergic receptor partial agonist

Members
  D02364  Lobeline (INN)
  D02202  Lobeline hydrochloride (JAN)
  D08138  Lobeline sulfate
